Relations of Homo sapiens GPR176 in Comparative Toxicogenomics Database, through Pathway Commons
This database curates links between chemicals and genes. Its gene-to-gene pairs are inferred by rule, often only because both genes are linked to the same chemical, so the cited papers may not show a direct effect.

GPR176 has its expression controlled by ESR1 [PMID 14699072]; NOG [PMID 27188386]; TGFB1 [PMID 30165855].
GPR176 is affected by (+)-catechin [PMID 24763279]; 17beta-estradiol [PMID 14699072, 30165855]; Aflatoxin B2 alpha [PMID 30157460]; CGP 52608 [PMID 28238834]; N(alpha)-methyl-L-tryptophan [PMID 31054353]; aflatoxin B1 [PMID 27153756]; benzo[a]pyrene [PMID 17879257, 22228805, 27901495]; bisphenol A [PMID 30816183, 31601247, 31715268, 32528016]; cisplatin [PMID 27392435]; dorsomorphin [PMID 27188386]; entinostat [PMID 27188386]; methylmercury chloride [PMID 28001369]; phenylmercury acetate [PMID 26272509, 27188386]; potassium chromate [PMID 22714537]; triclosan [PMID 30510588]; valproic acid [PMID 23179753, 27188386]; vorinostat [PMID 27188386].
GPR176 is in a complex with RORA.